Organism: Homo sapiens
Type: enzyme
EC: 3.5.1.52
Location: Cytoplasm
General function: Involved in protein binding
Specific function: Specifically deglycosylates the denatured form of N- linked glycoproteins in the cytoplasm and assists their proteasome-mediated degradation. Cleaves the beta-aspartyl- glucosamine (GlcNAc) of the glycan and the amide side chain of Asn, converting Asn to Asp. Prefers proteins containing high- mannose over those bearing complex type oligosaccharides. Can recognize misfolded proteins in the endoplasmic reticulun that are exported in the cytosol to be destroyed and deglycosylate them, while it has no activity toward native proteins. Deglycosylation is prerequisite for subsequent proteasome-mediated degradation of some, but not all, misfolded glycoproteins
Domains: Transglut_core (PF01841), DUF750 (PF04721), PUB (PF09409)

## Associated metabolites
Glucosamine

## Gene Ontology
Component: cytoplasm; intracellular part; cell part
Function: binding; protein binding
Process: metabolic process; glycoprotein catabolic process; macromolecule catabolic process; catabolic process

## References
PMID 15489334, PMID 19413330, PMID 10831608, PMID 15362974, PMID 14749736, PMID 15358861, PMID 15610852, PMID 16055502, PMID 16807242

Protein: Peptide-N(4)-(N-acetyl-beta-glucosaminyl)asparagine amidase (gene NGLY1, UniProt Q96IV0, HMDBP10626, locus 3p24.2); also called N-glycanase 1, PNGase, Peptide:N-glycanase, hPNGase